Organism: Homo sapiens
Source: scConnect, family

Members (8):
1. GRM1, GRM2, GRM3, GRM4, GRM5, GRM6, GRM7, GRM8

Category: Metabotropic glutamate receptors